Snx27 (MGI:MGI:1923992)
Organism: Mus musculus
Type: Gene Ontology causal activity model

Annotated activities:
- Snx27 acts causally upstream of or within endosome to lysosome transport [sequence orthology: GO_REF:0000008]
- Snx27 acts causally upstream of or within endosomal transport (occurs in brain; occurs in CNS neuron (sensu Vertebrata)) [mutant phenotype: PMID 21300787]
- Snx27 has protein binding; input Abcc4; occurs in bone marrow [physical interaction: PMID 22411990]
- Snx27 has protein binding; input Abcc4; occurs in metanephros [physical interaction: PMID 22411990]
- Snx27 has protein binding; input Grin2c; occurs in brain [physical interaction: PMID 21300787]
Other statements:
- Snx27 (located in early endosome) [sequence orthology: GO_REF:0000008]
- Snx27 (located in endosome) [direct assay: PMID 23382219]